Text mining of the figure suggests these Homo sapiens genes: APC, HNRNPK, CASC11, MALAT1, SNHG1, CCAT2, CRNDE, ZEB1-AS1

Caption: . The diverse regulatory mechanisms of lncRNAs on the Wnt signaling pathway. CCAL can activate Wnt/β-catenin signaling pathway by down-regulating activator protein 2α (AP-2α), which can attenuate β-catenin/TCF-4 interactions and increase β-catenin. CASC11 can interact with hnRNP-K to induce the degradation of β-catenin and activate the Wnt/β-catenin signaling pathway. MALAT1 can increase the nuclear localization of β-catenin and activate the pathway. SNHG1 can increase TCF-4 and β-catenin expression, leading to the nuclear accumulation of β-catenin and activation of the β-catenin pathway. CRNDE and ZEB1-AS1 can activate the Wnt/β-catenin signaling pathway through sponging miR-181a-5p. LincRNA-p21 and CTD903 can reduce the levels of β-catenin in CRC cells. H19 competitively binds to miR-200a and indirectly increases β-catenin expression in CRC. CCAT2 overexpression inhibits β-catenin expression in CRC cells. HNF1A-AS1 can up-regulate the expression of β-catenin, cyclinD1, and c-Myc. LncRNA XIST binds to miR-34a, which can rescue the dysregulation of WNT1 and β-catenin. lncRNA, long noncoding RNA; CRC, colorectal cancer.
Paper: Regulation Mechanism of Long Noncoding RNAs in Colon Cancer Development and Progression. Xiaohuan Tang, et al. Yonsei Med J. 2019 Apr 1;60(4):319-325. PMC6433576, F1
Pathway figure: Regulation Mechanism of Long Noncoding RNAs in Colon Cancer Development and Progression
